MNXR132832: cytokinin dehydrogenase

Reaction: Reduced acceptor + adenine + 3-methoxybenzaldehyde = 3-Methoxybenzyladenine + ubiquinone-0 + H2O
Not balanced or not checked.
Compounds:
- Reduced acceptor (MNXM1102420; sabiorkM:3063)
- adenine (MNXM168; chebi:16708), C5H5N5, charge 0, SMILES NC1=C2N=CNC2=NC=N1
- 3-methoxybenzaldehyde (MNXM36601; chebi:136805), C8H8O2, charge 0, SMILES COC1=CC(C=O)=CC=C1
- 3-Methoxybenzyladenine (MNXM166194; sabiorkM:18785), C13H13N5O, charge 0, SMILES COC1=CC=CC(CN2C=NC3=C(N)N=CN=C32)=C1
- ubiquinone-0 (MNXM7858; chebi:27906), C9H10O4, charge 0, SMILES COC1=C(OC)C(=O)C(C)=CC1=O
- H2O (WATER; mnx:WATER), H2O, charge 0, SMILES [H]O[H]
EC numbers: 1.5.99.12 (cytokinin dehydrogenase)

The same reaction in each source database:
- SABIO-RK 6630: H2O + 2,3-Dimethoxy-5-methyl-1,4-benzoquinone + 3-Methoxybenzyladenine = Adenine + Reduced acceptor + 3-Methoxybenzaldehyde
